PTGES3P1 (Homo sapiens): relations recorded in Comparative Toxicogenomics Database

PTGES3P1 is affected by S-(1,2-dichlorovinyl)-L-cysteine [PMID 35811015]; lipopolysaccharide [PMID 35811015].